# MdtIJ spermidine export complex
Organism: Escherichia coli K-12
Complex Portal accession: CPX-6020
Also called: Spermidine efflux transporter complex; MdtIJ complex

Catalyzes spermidine:proton antiport activity where the proton motive force provides the driving force for spermidine efflux. May transport other, generally cationic, compounds.

Properties: The complex spans the membrane as alpha-helices four times.

Gene Ontology: spermidine transmembrane transporter activity (GO:0015606); antiporter activity (GO:0015297); spermidine transmembrane transport (GO:1903711); transmembrane transporter complex (GO:1902495)

Components:
1. mdtI (Spermidine export protein MdtI, UniProt P69210)
2. mdtJ (Spermidine export protein MdtJ, UniProt P69212)

Ligands: Spermidine (CHEBI:16610)
Evidence: biological system reconstruction evidence based on inference from background scientific knowledge used in manual assertion (ECO:0005547)
References: PMID 18039771